SRC (Homo sapiens): relations recorded in NCI Pathway Interaction Database
These relations were computed from reaction records, so a cited paper may support only one of the underlying steps.

SRC catalyses a step that follows the step catalysed by PIP5K1A [PMID 1374684, 1381348, 1652056, 1708307, 2466336, 2833705 and 177 more]; PIP5K1B [PMID 1374684, 1381348, 1652056, 1708307, 2466336, 2833705 and 180 more].
SRC catalyses a step that precedes the step catalysed by CSF2 [PMID 1652056, 7556092, 7982920, 8052307, 8643691, 9029085 and 34 more]; CSF2RA [PMID 1652056, 7556092, 7982920, 8052307, 8643691, 9029085 and 34 more]; CSF2RB [PMID 1652056, 7556092, 7982920, 8052307, 8643691, 9029085 and 34 more].